Pathway figure: Schematic diagram illustrates the mechanism of TGF‐B1 regulation of Cx43 in chondrocytes
Paper: TGF‐β1 promotes gap junctions formation in chondrocytes via Smad3/Smad4 signalling. Qingxuan Wang, et al. Cell Prolif. 2019 Mar;52(2):e12544. PMC6495951, F6

Caption: Schematic diagram illustrates the mechanism of TGF‐β1 regulation of Cx43 in chondrocytes. The green lines point to Smad‐dependent pathways elucidated by the current study, and the blue dotted lines are potential mechanisms not included in the present study. TGF‐β1 induced the canonical Smad signalling pathway, the activated TβRI phosphorylates the R‐Smads (Smad2, Smad3), transform them into transcriptional co‐regulator together with Smad4, and dock to potential binding site of promoter of Gja1 which encodes Cx43. As a result, Cx43 accumulated more on cell border and phosphorylated into functional gap junctions with larger size. Cx43, connexin43; TGF‐β, Transforming growth factor‐β1
